# glycosphingolipid deacylase
EC 3.5.1.69
Class: Hydrolases > Acting on carbon-nitrogen bonds, other than peptide bonds > In linear amides
Systematic name: glycosphingolipid amidohydrolase
Also called: glycosphingolipid ceramide deacylase

## Reaction
- Hydrolysis of gangliosides and neutral glycosphingolipids, releasing fatty acids to form the lyso-derivatives

## Comment
- Does not act on sphingolipids such as ceramide. Not identical with EC 3.5.1.23 ceramidase.

## History
- EC 3.5.1.69 created 1990

## References
- Hirabayashi Y et al. A novel glycosphingolipid hydrolyzing enzyme, glycosphingolipid ceramide deacylase, which cleaves the linkage between the fatty acid and sphingosine base in glycosphingolipids. J Biochem (Tokyo) 103:1-4 (1988) PMID:3360750
